Signalling family: BST2 signalling
Organism: Mus musculus
Source: CellChatDB v2

Ligand -> receptor pairs (+ joins subunits):
- Bst2 -> Pira2 (cell-cell contact; PMID 19564354)

Ligand-side genes: Bst2 (Bone marrow stromal antigen 2)
Receptor genes: Pira2